Reaction: FADH2 + (E)-4-coumaroyl-CoA + NADPH = FAD + NADP(+) + dihydro-4-coumaroyl-CoA
Not balanced or not checked.
Compounds:
- FADH2 (MNXM1105762; chebi:58307), C27H33N9O15P2, charge -2, SMILES CC1=CC2=C(C=C1C)N(C[C@H](O)[C@H](O)[C@H](O)COP(=O)([O-])OP(=O)([O-])OC[C@H]1O[C@@H](N3C=NC4=C3N=CN=C4N)[C@H](O)[C@@H]1O)C1=C(N2)C(=O)NC(=O)N1
- (E)-4-coumaroyl-CoA (MNXM1363816; chebi:85008), C30H38N7O18P3S, charge -4, SMILES CC(C)(COP(=O)([O-])OP(=O)([O-])OC[C@H]1O[C@@H](N2C=NC3=C2N=CN=C3N)[C@H](O)[C@@H]1OP(=O)([O-])[O-])[C@@H](O)C(=O)NCCC(=O)NCCSC(=O)/C=C/C1=CC=C(O)C=C1
- NADPH (MNXM738702; chebi:57783), C21H26N7O17P3, charge -4, SMILES NC(=O)C1=CN([C@@H]2O[C@H](COP(=O)([O-])OP(=O)([O-])OC[C@H]3O[C@@H](N4C=NC5=C4N=CN=C5N)[C@H](OP(=O)([O-])[O-])[C@@H]3O)[C@@H](O)[C@H]2O)C=CC1
- FAD (MNXM1364149; chebi:57692), C27H33N9O15P2, charge 0, SMILES CC1=CC2=C(C=C1C)N(C[C@H](O)[C@H](O)[C@H](O)COP(=O)(O)OP(=O)(O)OC[C@H]1O[C@@H](N3C=NC4=C3N=CN=C4N)[C@H](O)[C@@H]1O)C1=NC(=O)NC(=O)C1=N2
- NADP(+) (MNXM5; chebi:58349), C21H25N7O17P3, charge -3, SMILES NC(=O)C1=CC=C[N+]([C@@H]2O[C@H](COP(=O)([O-])OP(=O)([O-])OC[C@H]3O[C@@H](N4C=NC5=C4N=CN=C5N)[C@H](OP(=O)([O-])[O-])[C@@H]3O)[C@@H](O)[C@H]2O)=C1
- dihydro-4-coumaroyl-CoA (MNXM8982; chebi:140639), C30H40N7O18P3S, charge -4, SMILES CC(C)(COP(=O)([O-])OP(=O)([O-])OC[C@H]1O[C@@H](N2C=NC3=C2N=CN=C3N)[C@H](O)[C@@H]1OP(=O)([O-])[O-])[C@@H](O)C(=O)NCCC(=O)NCCSC(=O)CCC1=CC=C(O)C=C1

The same reaction in each source database:
- ModelSEED: NADPH + 4-Coumaroyl-CoA + FADH2 = NADP + FAD + H+ + 4-hydroxydihydrocinnamoyl-CoA

Names: RXN-11467.c

Source identifiers: ModelSEED rxn21850
MetaNetX MNXR176054
